Curated chemical-gene interactions, Comparative Toxicogenomics Database
Organism: organism not stated

The compound results in decreased activity of protein:
- MTOR, PIK3CA, PIK3CB, PIK3CD, PIK3CG (PMID 19509167)
- PIK3C2B (PMID 20129775)

The compound affects the activity of protein:
- MTOR, PRKDC (PMID 20129775)
- PIK3CB, PIK3CG (PMID 23318440)

The compound results in decreased phosphorylation of protein:
- AKT1 (PMID 19584227)

The compound results in decreased susceptibility to protein:
- CSF2 (PMID 22315502)

The compound results in increased degradation of protein:
- MCL1 (PMID 21664043)

The compound results in increased activity of protein modified form:
- NOTCH1 (PMID 19382889)

Interactions in context:
- the compound inhibits the reaction [PIK3CA protein mutant form results in increased phosphorylation of STAT3 protein] (PMID 21788516)

Compound: 2-(1H-indazol-4-yl)-6-(4-methanesulfonylpiperazin-1-ylmethyl)-4-morpholin-4-ylthieno(3,2-d)pyrimidine (MeSH C532162)
